Protein: NR4A2 (nuclear receptor subfamily 4 group A member 2)
Species: Homo sapiens
Database: PhosphoSitePlus regulatory sites
Protein type: DNA-binding; Nuclear receptor
UniProt: P43354

Modified sites with a known effect (6):
- S125 phosphorylation: GSVYYKPsSPPTPTT | process: transcription, induced | note: S125C mutation attenuated NR4A2 -induced transcriptional activity. | PMID 17890097
- S126 phosphorylation: SVYYKPSsPPTPTTP | function: intracellular localization | process: transcription, induced | PMID 17681692; 24223135
- T132 phosphorylation: SSPPTPTtPGFQVQH | process: transcription, induced | PMID 17681692
- S181 phosphorylation: SLFSFKQsPPGTPVS | function: intracellular localization | note: UV induced nuclear foci formation and co-localization with DNA repair proteins | PMID 24223135
- K558 sumoylation: YLSKLLGkLPELRTL | domain Hormone_recep | process: transcription, inhibited | PMID 19345186
- K577 sumoylation: LQRIFYLkLEDLVPP | domain Hormone_recep | process: transcription, inhibited | PMID 19345186
